D-arabino-6-Phospho-hex-3-ulose (cpd03583) in ModelSEED biochemistry

formula C6H11O9P, charge -2, mass 259.0; SMILES O=C([C@H](O)CO)[C@H](O)[C@H](O)COP(=O)([O-])[O-]; InChIKey UZYFNQCWJLIAKE-ZMIZWQJLSA-L

Synonyms: 6-O-phosphonato-D-arabino-hex-3-ulose; D-arabino-3-hexulose 6-P; D-arabino-3-hexulose 6-phosphate; D-arabino-3-Hexulose 6-phosphate; D-arabino-Hex-3-ulose 6-phosphate; D-arabino-hex-3-ulose 6-phosphate; H6P; hexulose 6-phosphate

KEGG C06019; MetaCyc CPD-26; ChEBI 58542

Formed in:
- Formaldehyde + D-Ribulose5-phosphate <=> D-arabino-6-Phospho-hex-3-ulose (rxn03643, EC 4.1.2.43)
Consumed in:
- D-arabino-6-Phospho-hex-3-ulose <=> D-fructose-6-phosphate (rxn03644, EC 5.3.1.27)
- D-arabino-6-Phospho-hex-3-ulose <=> beta-D-Fructose 6-phosphate (rxn16622, EC 5.3.1.27)